SRP19: pathway-derived functional interactions
Reactome functional interaction network. Organism: Homo sapiens.

SRP19 is functionally linked, without direction, to [same complex, shared input] FAU, RPL10, RPL10A, RPL11, RPL12, RPL13, RPL13A, RPL14, RPL15, RPL17, RPL18, RPL18A, RPL19, RPL21, RPL22, RPL23, RPL23A, RPL24, RPL26, RPL27, RPL27A, RPL28, RPL29, RPL3, RPL30, RPL31, RPL32, RPL34, RPL35, RPL35A, RPL36, RPL36A, RPL37, RPL37A, RPL38, RPL39, RPL4, RPL41, RPL5, RPL6, RPL7, RPL7A, RPL8, RPL9, RPLP0, RPLP1, RPLP2, RPS10, RPS11, RPS12, RPS13, RPS14, RPS15, RPS15A, RPS16, RPS17, RPS18, RPS19, RPS2, RPS20, RPS21, RPS23, RPS24, RPS25, RPS26, RPS27, RPS27A, RPS28, RPS29, RPS3, RPS3A, RPS4X, RPS4Y1, RPS5, RPS6, RPS7, RPS8, RPS9, RPSA, SRPRA, SRPRB, UBA52.
SRP19 is functionally linked, without direction, to [same complex] SRP14, SRP54, SRP68, SRP72, SRP9.
SRP19 is functionally linked, without direction, to [shared input] DDOST, RPN1, RPN2, SEC61B, SEC61G, SSR1, SSR2, SSR3, SSR4, TRAM1.